MNXR135044: Deoxyadenosine 5'-triphosphate:DNA deoxynucleotidyltransferase (DNA-directed)

Reaction: diphosphate (MNXM11) = dATP (MNXM286)
Not balanced or not checked.
EC numbers: 2.7.7.7 (DNA-directed DNA polymerase)

The same reaction in each source database:
- ModelSEED rxn05816 (Deoxyadenosine 5'-triphosphate:DNA deoxynucleotidyltransferase (DNA-directed); Deoxyadenosine 5'-triphosphate:DNA deoxynucleotidyltransferase; R00375): dATP = PPi
